Reaction: CDP = phosphate
Not balanced or not checked.
Compounds:
- CDP (MNXM1102191; chebi:58069), C9H12N3O11P2, charge -3, SMILES NC1=NC(=O)N([C@@H]2O[C@H](COP(=O)([O-])OP(=O)([O-])[O-])[C@@H](O)[C@H]2O)C=C1
- phosphate (MNXM9; chebi:43474), HO4P, charge -2, SMILES [H]OP(=O)([O-])[O-]

The same reaction in each source database:
- ModelSEED: Phosphate = CDP

Names: polyribonucleotide:phosphate cytidylyltransferase; Polyribonucleotide:orthophosphate nucleotidyltransferase; R00440; polyribonucleotide nucleotidyltransferase
EC numbers: 2.7.7.8 (polyribonucleotide nucleotidyltransferase)
Source identifiers: ModelSEED rxn05845
MetaNetX MNXR135056
